# hsa-miR-325

Organism: Homo sapiens
Source: DIANA-TarBase

Experimentally supported targets (12):
- SDC2 (syndecan 2)
- ACTR3 (actin related protein 3)
- RUSC1 (RUN and SH3 domain containing 1)
- KCMF1 (potassium channel modulatory factor 1)
- USP22 (ubiquitin specific peptidase 22)
- SOD1 (superoxide dismutase 1)
- IER3 (immediate early response 3)
- HIF1A (hypoxia inducible factor 1 subunit alpha)
- HDGF (heparin binding growth factor)
- MYADM (myeloid associated differentiation marker)
- GANAB (glucosidase II alpha subunit)
- CNRIP1 (cannabinoid receptor interacting protein 1)
